Ind7, N-methyltransferase (MITE MITE0000384; uniprot A0A0D4BSP3, genpept AJT38688.1)

Organism: Streptomyces griseus subsp. griseus
Cluster: indolmycin (MIBiG BGC0001206)
Cofactors: SAM
SAM-dependent N-methyltransferase

Reaction 1: methylation. Ind7 (N-methyltransferase) catalyzes the transfer of a methyl group from S-adenosyl-L-methionine (SAM) to N-demethylindolmycin, producing mature indolmycin.
  C[C@@H](c1c[nH]c2ccccc12)[C@H]1OC(N)=NC1=O => CNC1=NC(=O)[C@@H]([C@@H](C)c2c[nH]c3ccccc23)O1 (N-methylation of N-demethylindolmycin to indolmycin)
  reaction SMARTS: [#6:1]\[#6@@:2](-[#6:10]1:[#6:13]2:[#6:18]:[#6:17]:[#6:16]:[#6:15]:[#6:14]:2:[#7:12]:[#6:11]:1)-[#6@@:3]1-[#6:8](=[#8:9])-[#7:7]=[#6:5](-[#7:6])-[#8:4]/1>>[#6]-[#7:6]-[#6:5]1-[#8:4]-[#6@:3](-[#6@@:2](\[#6:1])-[#6:10]2:[#6:13]3:[#6:18]:[#6:17]:[#6:16]:[#6:15]:[#6:14]:3:[#7:12]:[#6:11]:2)/[#6:8](=[#8:9])-[#7:7]=1
  evidence: Heterologous expression, In vitro assay, Knock-out studies; doi:10.1073/pnas.1419964112

References: doi:10.1073/pnas.1419964112